MNXR150306: R08506

Reaction: solasodine = 26-hydroxycholesterol
Not balanced or not checked.

The same reaction in each source database:
- KEGG R08506: Cholest-5-ene-3beta,26-diol <=> Solasodine
- ModelSEED rxn12149 (R08506): 26-Hydroxycholesterol = Solasodine
